ADP-L-glycero-beta-D-manno-heptose biosynthesis in Burkholderia mallei (strain SAVP1)

Class: Nucleotide-sugar biosynthesis

Sub-pathway: ADP-L-glycero-beta-D-manno-heptose from D-glycero-beta-D-manno-heptose 7-phosphate
Step 4 of 4: ADP-L-glycero-D-manno-heptose-6-epimerase, gene hldD (BMASAVP1_A2565), UniProt A1V6L4, EC 5.1.3.20
  ADP-D-glycero-beta-D-manno-heptose = ADP-L-glycero-beta-D-manno-heptose [RHEA:17577]
  Cofactors: NADP(+)
  Function: Catalyzes the interconversion between ADP-D-glycero-beta-D-manno-heptose and ADP-L-glycero-beta-D-manno-heptose via an epimerization at carbon 6 of the heptose.
  Evidence for the pathway: by sequence model
